toluene degradation II (aerobic) (via 4-methylcatechol)

Organisms with evidence: Ralstonia pickettii, Ectopseudomonas mendocina, Mycobacterium tuberculosis H37Rv, Comamonas testosteroni, Rhodococcus jostii RHA1
Source: MetaCyc

Steps:
1. toluene + oxygen + NADH + H+ => 4-methylphenol + H2O + NAD+ (EC 1.14.13.236; TOLUENE-4-MONOOXYGENASE-RXN)
   enzyme: toluene 4-monooxygenase [Ralstonia pickettii], encoded by tbuU (Q51940) + tbuA2 (Q51943) + tbuA1 (Q51939) + tbuC (Q6QHB9) + tbuV (Q51942) + tbuB (Q6QHC2); cofactors: binuclear non-heme iron cluster
   enzyme: toluene 4-monooxygenase [Pseudomonas mendocina], encoded by tmoA (Q00456) + tmoB (Q00457) + tmoE (Q00460) + tmoD (Q00459) + tmoC (Q00458) + tmoF (Q03304); cofactors: binuclear non-heme iron cluster
2. H+ + 4-methylphenol + NADH + oxygen => 4-methylcatechol + NAD+ + H2O (EC 1.14.13.236; M-CRESOL-METHYLCATECHOL-RXN)
   enzyme: 4-methylphenol 2-monooxygenase [Ralstonia pickettii], encoded by tbuU (Q51940) + tbuA2 (Q51943) + tbuA1 (Q51939) + tbuC (Q6QHB9) + tbuV (Q51942) + tbuB (Q6QHC2); cofactors: binuclear non-heme iron cluster
3. 4-methylcatechol + oxygen => (2Z,4E)-2-hydroxy-5-methyl-6-oxohexa-2,4-dienoate + H+ (EC 1.13.11.2; RXN-11219)
   enzyme: 4-methylcatechol 2,3-dioxygenase [Ralstonia pickettii], encoded by tbuE (Q59220)
4. (2Z,4E)-2-hydroxy-5-methyl-6-oxohexa-2,4-dienoate + H2O => (2Z)-2-hydroxyhexa-2,5-dienoate + formate + H+ (EC 3.7.1.25; RXN-20763)
   enzyme: 2-hydroxymuconate semialdehyde hydrolase, gene not recorded
   enzyme: 2-hydroxymuconate semialdehyde hydrolase [Ralstonia pickettii], encoded by tbuF
5. (2Z)-2-hydroxyhexa-2,5-dienoate + H2O => (S)-4-hydroxy-2-oxohexanoate (EC 4.2.1.80; RXN-20764)
   enzyme: 2-hydroxyhexa-2,5-dienoate, gene not recorded
6. (S)-4-hydroxy-2-oxohexanoate <=> pyruvate + 1-propanal (EC 4.1.3.43; RXN-12735)
   enzyme: 4-hydroxy-2-oxohexanoate aldolase [Mycobacterium tuberculosis], encoded by hsaF (Rv3534c); cofactors: Mn2+
   enzyme: 4-hydroxy-2-oxohexanoate aldolase [Comamonas testosteroni], encoded by tesG (Q83VZ3)
   enzyme: 4-hydroxy-2-oxohexanoate aldolase [Rhodococcus jostii], encoded by hsaF (RHA1_ro04535)

Genes (16): tbuU, tbuA2, tbuA1, tbuC, tbuV, tbuB, tmoA, tmoB, tmoE, tmoD, tmoC, tmoF, tbuE, tbuF, hsaF, tesG

Identifier: TOLUENE-DEG-3-OH-PWY
Synonyms: toluene degradation via 3-hydroxytoluene
Pathway class: Toluene Degradation
Linked pathways: (2Z)-2-hydroxypenta-2,4-dienoate -> 2-hydroxypenta-2,4-dienoate degradation
Expected taxonomic range: Pseudomonadota
